Pathway figure: Model for the regulation of ACS7 protein stability
Paper: The HECT ubiquitin‐protein ligases UPL1 and UPL2 are involved in degradation of Arabidopsis thaliana
ACC synthase 7. Małgorzata Marczak, et al. Physiol Plant. 2025 Jan 06;177(1). PMC11701798, F6

Caption: A model for the regulation of ACS7 protein stability. The stability of ACS7 is regulated by a complex network of reversible phosphorylation events and proteasomal degradation. Phosphorylation of ACS7 by kinases (CDPK16 and 14–3‐3 protein) leads to activation of ACS7 and an increase in ethylene biosynthesis. Protein phosphatases 2C, ABI1, ABI2 and HAB1, which are important components of the abscisic acid signalling pathway, interact with ACS7. Dephosphorylation of ACS7 reduces its stability. UPL1, UPL2 and XBAT32 act as E3 ligases that recognise ACS7 and add ubiquitin, targeting the protein for proteasomal degradation. Lysine residues critical for ubiquitination are located at positions 238 and 384 in the amino acid sequence of ACS7
